CAMSAP3: pathway-derived functional interactions
Reactome functional interaction network. Organism: Homo sapiens.

CAMSAP3 is acted on by [activation] PLEKHA7.